flavin reductase
KEGG ortholog K21185
Symbol: sgcE6, mdpE6, kedE6

[Reactions catalysed]
(S)-beta-Tyrosyl-[pcp] + FADH2 + Cl- + Oxygen + H+ <=> (S)-3-Chloro-beta-tyrosyl-[pcp] + FAD + 2 H2O (R11368)
(R)-2-Aza-beta-tyrosyl-[pcp] + FADH2 + Cl- + Oxygen + H+ <=> (R)-2-Aza-3-chloro-beta-tyrosyl-[pcp] + FAD + 2 H2O (R11393)

[Pathways]
Biosynthesis of enediyne antibiotics (map01059)
Metabolic pathways (map01100)
Biosynthesis of secondary metabolites (map01110)

[Modules]
C-1027 beta-amino acid moiety biosynthesis, tyrosine => 3-chloro-4,5-dihydroxy-beta-phenylalanyl-PCP (M00827)
Kedarcidin 2-aza-3-chloro-beta-tyrosine moiety biosynthesis, azatyrosine => 2-aza-3-chloro-beta-tyrosyl-PCP (M00832)

[Functional classification]
KEGG Orthology (KO) > Brite Hierarchies > Protein families: metabolism > Polyketide biosynthesis proteins
Polyketide biosynthesis proteins > Polyketide tailoring proteins > Others

[Cross-references]
COG: COG1853

[References]
Liu W et al. Biosynthesis of the enediyne antitumor antibiotic C-1027. Science 297:1170-3 (2002) PMID:12183628 [sgcE6]
Van Lanen SG et al. Characterization of SgcE6, the flavin reductase component supporting FAD-dependent halogenation and hydroxylation in the biosynthesis of the enediyne antitumor antibiotic C-1027. FEMS Microbiol Lett 300:237-41 (2009) doi:10.1111/j.1574-6968.2009.01802.x
Chang CY et al. Crystal Structures of SgcE6 and SgcC, the Two-Component Monooxygenase That Catalyzes Hydroxylation of a Carrier Protein-Tethered Substrate during the Biosynthesis of the Enediyne Antitumor Antibiotic C-1027 in Streptomyces globisporus. Biochemistry 55:5142-54 (2016) doi:10.1021/acs.biochem.6b00713
